# Gdpd3, glycerophosphodiester phosphodiesterase domain containing 3 (Mus musculus)

Lipid-related gene in the LIPID MAPS Proteome Database (LMP003023). Gene ID 68616. UniProt Q99LY2.

Synonyms: 1110015E22Rik
Alternate names: glycerophosphodiester phosphodiesterase domain-containing protein 3
Map Location: 7 7 F4
EC Number: 3.1.-.-
Similarity: Belongs to the glycerophosphoryl diester phosphodiesterase family. {ECO:0000305}.
Similarity: Contains 1 GP-PDE domain. {ECO:0000305}.
Subcellular Location: Membrane {ECO:0000305}; Multi-pass membrane protein {ECO:0000305}.
GO function: glycerophosphodiester phosphodiesterase activity (IEA); metal ion binding (IEA)
GO process: glycerol metabolic process (IEA); lipid metabolic process (IEA)
GO component: extracellular vesicular exosome (IEA); integral component of membrane (IEA)
Domains: Glycerophosphoryl diester phosphodiesterase; PLC-like phosphodiesterase, TIM beta/alpha-barrel domain